Pathway figure: JAK‐STAT core cancer pathway: An integrative cancer interactome analysis
Paper: JAK‐STAT core cancer pathway: An integrative cancer interactome analysis. Fettah Erdogan, et al. J Cell Mol Med. 2022 Apr;26(7):2049-2062. PMC8980946, F1
Automatic matches of the figure's words to Homo sapiens gene names (unchecked): GRB2, STAT1, GAB2, CNTF, LIF, OSM, EGF, PTEN, PDK1, MTOR, TP53, BRCA2, BRCA1, PRC1, TET1, STAT2, STAT3, HGF, NCOR1, BCOR, STAT4, STAT5A, STAT5B, TSLP, STAT6, FAS, CDK6

Caption: Common STAT cellular activation‐inactivation cycle pathways. (A) Variety of cytokines, hormones and growth factors can activate STAT family members. (B) Binding of the ligand to either the cytokine or growth factor (GF) receptor induces series of the activation cascades. Whereas JAK kinase activation is generally exclusive to cytokine receptor signaling, STAT action is triggered by both receptor types. Typically, auto‐phosphorylated receptor‐associated Janus kinases (JAKs) phospho‐activate STATs which form STAT parallel dimer and are transported across nuclear membrane by Importin α’s (KPNA1) and involve the action of Nucleophosmin I decamer (not shown). Binding of activated STATs to DNA is coupled to interactions with various transcriptional regulators discussed in the main text. Phosphatase‐mediated inactivation of the DNA‐bound STAT complex disengages the dimer from the DNA, breaks them into monomers and leads to their export via nuclear exportins (XPO1). Cytokine and growth factor receptors are both inducers of the RAS‐RAF‐MAPK and the PI3K‐AKT‐mTOR pathways. For simplicity, other signaling pathways such as activation of PKC or PLC are excluded. STAT3 is also capable of localizing into the mitochondria inner matrix and influencing ROS production. (C) STATs are also reported to be involved in the DNA damage response (e.g., TP53 and BRCA1/2) and interact with epigenetic modifiers (e.g., EZH2, TET1/2/3, SWI/SNF, PRC1/2, CBP‐p300 and NCOA‐1). CNTF, ciliary neurotrophic factor; EGF, Epidermal growth factor; FGF, fibroblast growth factor; FLT3L, FMS‐like tyrosine kinase 3 ligand; G‐CSF, granulocyte colony‐stimulating factor; GM‐CSF, granulocyte‐macrophage colony‐stimulating factor; HGF, hepatocyte growth factor; IFN, interferon; IL, interleukin; LIF, leukemia inhibitory factor; OSM, oncostatin M; PDGF, platelet‐derived growth factor; SCF, stem cell factor; TGF, transforming growth factor; TNF, tumor necrosis factor; TSLP, thymic stromal lymphopoietin
